SynGO synapse annotation of Rpl11
Organism: Rattus norvegicus
Type: Gene Ontology causal activity model
Rationale: 14/5/2018 Pim rule: NAS_CPLX_2 rationale: Polyribosomes are present in dendritic spines (PMID:12165474, electron microscopy). The ribosome is the central holoenzyme in the process of "translation (GO:0006412)". RL11 is a generally accepted constituent of the ribosome that together with other ribosomal subunits contributes to the intrinsic activity of the ribosomal complex.. No functions of RL11 are known independent from the ribosomal complex. Inference to term "translation (GO:0006412)" occurs_in "postsynapse (GO:0098794:)" is trivial. C_ref CC: PMID:12165474 (dendritic spine head) P_inf CC: SynGO ID #620 P_inf CC additional: - Bayes et al.(2012), PMID:23071613, TableS1, prep:psd - Collins et al.(2006), PMID:16635246, consensus, prep:psd - Distler et al.(2014), PMID:25211037, Table S1, prep:synapse Complex membership: RL10 protein is a fixed member of the 60S ribosomal subunit complex. - Shown in crystal structure (PMID:28138070, see Fig.1, name: ul5) - GO annotations to "structural constituent of ribosome (GO:0003735)" (ISO and IEA). Experimental description: "PSD fractions were prepared from rat forebrains largely as previously described (4, 9)." p. 21004 8/8/2017 Pim - Proteomics database search returned human RL11 protein, but this is a problem with the data base search configuration.

Annotated activities:
1. activity of Rpl11 [author statement without traceable support: PMID 15020595]
   part of: translation at postsynapse [PMID 15020595]

Gene products: Rpl11